Equation: (+)-(R)-germacrene A + 3 reduced [NADPH--hemoprotein reductase] + 3 O2 = germacra-1(10),4,11(13)-trien-12-oate + 3 oxidized [NADPH--hemoprotein reductase] + 4 H2O + 4 H(+)
Left side:
- (+)-(R)-germacrene A [(+)-germacrene A]: CHEBI:41595; formula C15H24, charge 0; SMILES C=C(C)[C@H]1C/C=C(\C)CC/C=C(\C)CC1
- 3 x reduced [NADPH--hemoprotein reductase]: GENERIC:11964; reactive part FMNH2 (CHEBI:57618)
- 3 x O2 [dioxygen]: CHEBI:15379; formula O2, charge 0; SMILES O=O
Right side:
- germacra-1(10),4,11(13)-trien-12-oate: CHEBI:61301; formula C15H21O2, charge -1; SMILES C=C(C(=O)[O-])[C@H]1C/C=C(\C)CC/C=C(\C)CC1
- 3 x oxidized [NADPH--hemoprotein reductase]: GENERIC:11965; reactive part FMN (CHEBI:58210)
- 4 x H2O [water]: CHEBI:15377; formula H2O, charge 0; SMILES O
- 4 x H(+) [hydron]: CHEBI:15378; formula H, charge 1; SMILES [H+]
Reaction SMILES (left to right): C=C(C)[C@H]1C/C=C(\C)CC/C=C(\C)CC1.CC1=C(C)C=C2C(=C1)NC1=C(NC(=O)NC1=O)N2C[C@H](O)[C@H](O)[C@H](O)COP(=O)([O-])[O-].CC1=C(C)C=C2C(=C1)NC1=C(NC(=O)NC1=O)N2C[C@H](O)[C@H](O)[C@H](O)COP(=O)([O-])[O-].CC1=C(C)C=C2C(=C1)NC1=C(NC(=O)NC1=O)N2C[C@H](O)[C@H](O)[C@H](O)COP(=O)([O-])[O-].O=O.O=O.O=O>>C=C(C(=O)[O-])[C@H]1C/C=C(\C)CC/C=C(\C)CC1.CC1=C(C)C=C2C(=C1)/N=C1/C(=O)[N-]C(=O)N=C1N2C[C@H](O)[C@H](O)[C@H](O)COP(=O)([O-])[O-].CC1=C(C)C=C2C(=C1)/N=C1/C(=O)[N-]C(=O)N=C1N2C[C@H](O)[C@H](O)[C@H](O)COP(=O)([O-])[O-].CC1=C(C)C=C2C(=C1)/N=C1/C(=O)[N-]C(=O)N=C1N2C[C@H](O)[C@H](O)[C@H](O)COP(=O)([O-])[O-].[H]O[H].[H]O[H].[H]O[H].[H]O[H].[H+].[H+].[H+].[H+]
Status: approved, chemically balanced.

Enzymes curated in Swiss-Prot (6 proteins, 6 organisms):
- Barnadesia spinosa (Spiny barnadesia): GAO (D5JBX1; physiological direction left-to-right; experimental; PMID:20351109)
- Cichorium intybus (Chicory): (D5JBW8; physiological direction left-to-right; experimental; PMID:11299372, PMID:20351109)
- Dolomiaea costus (Costus) (Saussurea costus): GAO (D5JBW9; physiological direction left-to-right; experimental; PMID:20351109)
- Helianthus annuus (Common sunflower): GAO (D5JBX0; physiological direction left-to-right; experimental; PMID:20351109)
- Lactuca sativa (Garden lettuce): GAO1 (D5J9U8; physiological direction left-to-right; experimental; PMID:20351109)
- Tanacetum parthenium (Feverfew) (Matricaria parthenium): (X2JI34; physiological direction left-to-right; experimental; PMID:24704560)

Literature: PMID:24704560, PMID:20351109

Enzyme classification: EC 1.14.14.95, germacrene A hydroxylase
Gene Ontology function: GO:0106223 germacrene A hydroxylase activity
Cross-references: MetaCyc RXN-19749; KEGG R12128
Comment: Multi-step reaction: RHEA:61308 + RHEA:61312 + RHEA:61316
Rhea entry RHEA:30303.
